Mitophagy in the aging nervous system
Mitophagy in the aging nervous system. Anna Rappe, et al. Front Cell Dev Biol. 2022;10:978142. PMC9593040, F2

Ubiquitin dependent and independent mitophagy. Upper panel: The best studied ubiquitin-dependent mitophagy mechanism is the PINK1-Parkin-dependent pathway. Briefly, extreme chemical stress promotes mitochondrial damage which triggers PINK1 stabilisation and activation on the outer mitochondrial membrane (OMM). PINK1 recruits ubiquitin and the E3 ligase Parkin to the mitochondria and phosphorylates their respective Ser65 residues. Feed-forward amplification cycle signals result in coating of damaged mitochondria with ubiquitin, which promotes the recruitment of autophagy adaptors, phagophore biogenesis and engulfment. Engulfed mitochondria within autophagosomes are destroyed upon fusion with acidic endolysosomal subcompartment. Although PINK1 and Parkin promote mitochondrial clearance in cultured proliferating cells, several studies demonstrate this pathway does not regulate physiological mitophagy within tissues. Lower panel: Ubiquitin-independent mitophagy. Basal and programmed mitophagy occur in tissues, likely in response to altered metabolic demands, states of insults that damage mitochondria. Phagophores form on mitochondria through the interaction of selective autophagy receptors (e.g., NIX, FUNDC1) with ATG8 proteins. NIX/BNIP3L is especially important during programmed mitophagy and metabolic maturation. NIX/BNIP3L phosphorylation enhances its association with ATG8 proteins. Loss of NIX/BNIP3L alters physiological mitophagy in the retina and reticulocytes. Several of the most promising therapeutic strategies to modulate mitophagy operate via ubiquitin-independent mechanisms.

Candidate Homo sapiens genes, from OCR of the figure and alias matching: GABARAP, PINK1, AN
